Transport reactions in Methanosarcina barkeri
Subsystem of Feist2006_methanogenesis_OptiPyruvate (BioModels MODEL5662425708), a genome-scale metabolic model of Methanosarcina barkeri. It holds 88 reactions.

- Glycerol [cytosol] <=> Glycerol [extracellular]. glycerol transport via channel, no gene assigned.
- L-Glutamate [extracellular] + H+ [extracellular] <=> L-Glutamate [cytosol] + H+ [cytosol]. L-glutamate transport via proton symport reversible, no gene assigned.
- ATP [cytosol] + H2O [cytosol] + Phosphate [extracellular] => ADP [cytosol] + H+ [cytosol] + 2 Phosphate [cytosol]. phosphate transport via ABC system (EC 3.6.3.27), no gene assigned.
- ATP [cytosol] + H2O [cytosol] + Mn2+ [extracellular] => ADP [cytosol] + H+ [cytosol] + Mn2+ [cytosol] + Phosphate [cytosol]. manganese transport via ABC system (EC 3.6.3.35), no gene assigned.
- H+ [extracellular] + Riboflavin [extracellular] => H+ [cytosol] + Riboflavin [cytosol]. riboflavin transport in via proton symport, no gene assigned.
- ATP [cytosol] + H2O [cytosol] + Cob I alamin-HBI [extracellular] => ADP [cytosol] + Cob I alamin-HBI [cytosol] + H+ [cytosol] + Phosphate [cytosol]. Cob 1 alamin-HBI transport via ABC system, no gene assigned.
- Glycolaldehyde [extracellular] <=> Glycolaldehyde [cytosol]. Glycoaldehydye reversible transport, no gene assigned.
- H+ [extracellular] + potassium [extracellular] => H+ [cytosol] + potassium [cytosol]. potassium transport in via proton symport, no gene assigned.
- H+ [extracellular] + potassium [extracellular] <=> H+ [cytosol] + potassium [cytosol]. potassium reversible transport via proton symport, no gene assigned.
- 4-Hydroxyphenylacetate [extracellular] + H+ [extracellular] <=> 4-Hydroxyphenylacetate [cytosol] + H+ [cytosol]. ydroxyphenylacetate transport in via proton symporter, no gene assigned.
- Chloride [extracellular] <=> Chloride [cytosol]. chlorideion transport out via diffusion, no gene assigned.
- H2O [cytosol] + Diphosphate [cytosol] => 2 Phosphate [cytosol] + H+ [extracellular]. inorganic diphosphatase one proton translocation (EC 3.6.1.1), no gene assigned.
- ATP [cytosol] + H2O [cytosol] + Thiamin [extracellular] => ADP [cytosol] + H+ [cytosol] + Phosphate [cytosol] + Thiamin [cytosol]. thiamine transport via ABC system, no gene assigned.
- Carbon monoxide [cytosol] <=> Carbon monoxide [extracellular]. CO transporter via diffusion, no gene assigned.
- ATP [cytosol] + H2O [cytosol] + Zinc [extracellular] => ADP [cytosol] + H+ [cytosol] + Phosphate [cytosol] + Zinc [cytosol]. zinc transport via ABC system (EC 3.6.3.5), no gene assigned.
- L-Lysine [cytosol] + H+ [extracellular] <=> H+ [cytosol] + L-Lysine [extracellular]. L-lysine transport out via proton antiport reversible, no gene assigned.
- H+ [extracellular] + L-Leucine [extracellular] <=> H+ [cytosol] + L-Leucine [cytosol]. L-leucine reversible transport via proton symport, no gene assigned.
- CO2 [extracellular] <=> CO2 [cytosol]. CO2 transporter via diffusion, no gene assigned.
- ATP [cytosol] + H+ [cytosol] + H2O [cytosol] => ADP [cytosol] + Phosphate [cytosol] + 2 H+ [extracellular]. H+-exporting ATPase (EC 3.6.3.6), no gene assigned.
- ATP [cytosol] + H2O [cytosol] + Molybdate [extracellular] => ADP [cytosol] + H+ [cytosol] + Molybdate [cytosol] + Phosphate [cytosol]. molybdate transport via ABC system (EC 3.6.3.29), no gene assigned.
- H+ [extracellular] + Pyruvate [extracellular] => H+ [cytosol] + Pyruvate [cytosol]. pyruvate transport in via proton symport, no gene assigned.
- ATP [cytosol] + H2O [cytosol] + 2 Citrate [extracellular] + Fe3+ [extracellular] => ADP [cytosol] + 2 Citrate [cytosol] + Fe3+ [cytosol] + H+ [cytosol] + Phosphate [cytosol]. iron III dicitrate transport via ABC system, no gene assigned.
- Dimethyl sulfide [extracellular] <=> Dimethyl sulfide [cytosol]. Dimethyl sulfide Transport, no gene assigned.
- H+ [extracellular] + Sulfite [extracellular] <=> H+ [cytosol] + Sulfite [cytosol]. sulfate transport exchange via proton symport, no gene assigned.
- D-Gluconate [extracellular] + H+ [extracellular] <=> D-Gluconate [cytosol] + H+ [cytosol]. D-gluconate transport via proton symport reversible, no gene assigned.
- H+ [extracellular] + R -Pantothenate [extracellular] <=> H+ [cytosol] + R -Pantothenate [cytosol]. Pantothenate reversible transport via proton symport, no gene assigned.
- H2O [extracellular] <=> H2O [cytosol]. H2O transport via diffusion, no gene assigned.
- ATP [cytosol] + H2O [cytosol] + Thiosulfate [extracellular] => ADP [cytosol] + H+ [cytosol] + Phosphate [cytosol] + Thiosulfate [cytosol]. thiosulfate transport via ABC system (EC 3.6.3.25), no gene assigned.
- H+ [cytosol] + Indole-3-acetate [cytosol] <=> H+ [extracellular] + Indole-3-acetate [extracellular]. indole-3-acetate transport via proton symport, no gene assigned.
- Ethanolamine [extracellular] + H+ [extracellular] <=> Ethanolamine [cytosol] + H+ [cytosol]. ethanolamine transport in/out via proton symport, no gene assigned.
- H+ [extracellular] + Sulfate [extracellular] => H+ [cytosol] + Sulfate [cytosol]. sulfate transport in via proton symport, no gene assigned.
- H+ [extracellular] + Phenylacetic acid [extracellular] <=> H+ [cytosol] + Phenylacetic acid [cytosol]. phenylacetate transport in via proton symporter, no gene assigned.
- ATP [cytosol] + H2O [cytosol] + Fe2+ [extracellular] => ADP [cytosol] + Fe2+ [cytosol] + H+ [cytosol] + Phosphate [cytosol]. iron II transport via ABC system, no gene assigned.
- Methanol [extracellular] <=> Methanol [cytosol]. Methanol diffusion, no gene assigned.
- Acetate [extracellular] + H+ [extracellular] <=> Acetate [cytosol] + H+ [cytosol]. acetate reversible transport via proton symport, no gene assigned.
- unknown riboflavin degradation product [extracellular] <=> unknown riboflavin degradation product [cytosol]. unknown riboflavin degradation product diffusion, no gene assigned.
- ATP [cytosol] + H2O [cytosol] + Cobinamide [extracellular] => ADP [cytosol] + Cobinamide [cytosol] + H+ [cytosol] + Phosphate [cytosol]. Cobinamide transport via ABC system (EC 3.6.3.33), no gene assigned.
- H+ [extracellular] + monomethylamine [extracellular] <=> H+ [cytosol] + monomethylamine [cytosol]. Monomethylamine symport, no gene assigned.
- L-Alanine [extracellular] + Sodium [extracellular] <=> L-Alanine [cytosol] + Sodium [cytosol]. Alanine-Sodium symporter, no gene assigned.
- R -Acetoin [extracellular] + H+ [extracellular] <=> R -Acetoin [cytosol] + H+ [cytosol]. R -acetoin transport via proton symport, no gene assigned.
- Hydrogen sulfide [extracellular] <=> Hydrogen sulfide [cytosol]. h2s transport diffusion, no gene assigned.
- 4-Aminobenzoate [extracellular] + H+ [extracellular] <=> 4-Aminobenzoate [cytosol] + H+ [cytosol]. 4-Aminobenzoate mitochondrial transport via symport, no gene assigned.
- ATP [cytosol] + H2O [cytosol] + potassium [extracellular] => ADP [cytosol] + potassium [cytosol] + Phosphate [cytosol] + H+ [extracellular]. H+/K+ gastric/non-gastric P-ATPase and ABC ATPase (EC 3.6.3.10, 3.6.3.12), no gene assigned.
- D-Glyceraldehyde [extracellular] <=> D-Glyceraldehyde [cytosol]. Glyceraldehyde facilitated diffusion, no gene assigned.
- Nicotinate [extracellular] => Nicotinate [cytosol]. Nicotinic acid uptake, no gene assigned.
- ATP [cytosol] + H2O [cytosol] + Sodium [cytosol] + potassium [extracellular] => ADP [cytosol] + H+ [cytosol] + potassium [cytosol] + Phosphate [cytosol] + Sodium [extracellular]. Na+/K+ exchanging ATPase 1 (EC 3.6.3.9), no gene assigned.
- H+ [extracellular] + trimethylamine [extracellular] <=> H+ [cytosol] + trimethylamine [cytosol]. Trimethylamine symport, no gene assigned.
- ATP [cytosol] + H2O [cytosol] + Fe3+ [extracellular] => ADP [cytosol] + Fe3+ [cytosol] + H+ [cytosol] + Phosphate [cytosol]. iron III transport via ABC system (EC 3.6.3.30), no gene assigned.
- Urea [extracellular] <=> Urea [cytosol]. Urea transport via facilitate diffusion, no gene assigned.
- S -2-Acetolactate [extracellular] + H+ [extracellular] <=> S -2-Acetolactate [cytosol] + H+ [cytosol]. acetolactate reversible transport via proton symport, no gene assigned.
- methane [extracellular] <=> methane [cytosol]. Methane Transport, no gene assigned.
- H+ [extracellular] + L-Proline [extracellular] => H+ [cytosol] + L-Proline [cytosol]. L-proline transport in via proton symport, no gene assigned.
- ATP [cytosol] + H2O [cytosol] + Sulfate [extracellular] => ADP [cytosol] + H+ [cytosol] + Phosphate [cytosol] + Sulfate [cytosol]. sulfate transport via ABC system (EC 3.6.3.25), no gene assigned.
- Folate [extracellular] + H+ [extracellular] <=> Folate [cytosol] + H+ [cytosol]. folate transport via proton simport, no gene assigned.
- ADP [cytosol] + Phosphate [cytosol] + 4 H+ [extracellular] <=> ATP [cytosol] + 3 H+ [cytosol] + H2O [cytosol]. ATP synthase four protons for one ATP (EC 3.6.3.14), no gene assigned.
- nitrogen [extracellular] <=> nitrogen [cytosol]. Nitrogen exchange diffusion, no gene assigned.
- Ammonium [extracellular] <=> Ammonium [cytosol]. ammonia reversible transport, no gene assigned.
- dimethylamine [extracellular] + H+ [extracellular] <=> dimethylamine [cytosol] + H+ [cytosol]. Dimethylamine symport, no gene assigned.
- ATP [cytosol] + H2O [cytosol] + Glycine betaine [extracellular] => ADP [cytosol] + Glycine betaine [cytosol] + H+ [cytosol] + Phosphate [cytosol]. Glycine betaine transport via ABC system, no gene assigned.
- unknown degradation product of cbl1 for adocbl-HBI synthesis [extracellular] <=> unknown degradation product of cbl1 for adocbl-HBI synthesis [cytosol]. unknown cobalamin degradation product diffusion, no gene assigned.
- ATP [cytosol] + H2O [cytosol] + L-Proline [extracellular] => ADP [cytosol] + H+ [cytosol] + Phosphate [cytosol] + L-Proline [cytosol]. L-proline transport via ABC system, no gene assigned.
- Sulfur [extracellular] <=> Sulfur [cytosol]. sulfur diffusion, no gene assigned.
- 2 ferredoxin reduced 2 4Fe-4S [cytosol] + 3 H+ [cytosol] <=> 2 ferredoxin oxidized 2 4Fe-4S [cytosol] + H2 [cytosol] + H+ [extracellular]. Ech Hydrogenase, no gene assigned.
- H2 [cytosol] <=> H2 [extracellular]. hydrogen transport, no gene assigned.
- 1.8 H+ [cytosol] + methanophenazine oxidized [cytosol] + H2 [extracellular] => methanophenazine reduced [cytosol] + 1.8 H+ [extracellular]. F420-noneducing Hydrogenase, no gene assigned.
- 1.8 H+ [cytosol] + heterodisulfide [cytosol] + methanophenazine reduced [cytosol] => coenzyme b [cytosol] + coenzyme m [cytosol] + methanophenazine oxidized [cytosol] + 1.8 H+ [extracellular]. Heterodisulphide reductase, no gene assigned.
- coenzyme m [cytosol] + N5-methyl-tetrahydrosarcinapterin [cytosol] + 1.7 Sodium [cytosol] <=> tetrahydrosarcinapterin [cytosol] + methylcoenzyme m [cytosol] + 1.7 Sodium [extracellular]. Methyl-H4SPT: coenzyme M methyltransferase, no gene assigned.
- coenzyme ferredoxin 420-2 reduced [cytosol] + 1.8 H+ [cytosol] + methanophenazine oxidized [cytosol] => coenzyme ferredoxin 420-2 oxidized [cytosol] + methanophenazine reduced [cytosol] + 1.8 H+ [extracellular]. F420 Deydrogenase, no gene assigned.
- Biotin [extracellular] + H+ [extracellular] => Biotin [cytosol] + H+ [cytosol]. Biotin uptake, no gene assigned.
- Glycine [extracellular] + Sodium [extracellular] <=> Glycine [cytosol] + Sodium [cytosol]. glycine reversible transport via sodium symport, no gene assigned.
- L-Cysteine [extracellular] + H+ [extracellular] <=> L-Cysteine [cytosol] + H+ [cytosol]. L-cysteine reversible transport via proton symport, no gene assigned.
- Methanethiol [extracellular] <=> Methanethiol [cytosol]. Methanethiol Transport, no gene assigned.
- H+ [extracellular] + L-Isoleucine [extracellular] <=> H+ [cytosol] + L-Isoleucine [cytosol]. L-isoleucine reversible transport via proton symport, no gene assigned.
- H+ [extracellular] + L-Valine [extracellular] <=> H+ [cytosol] + L-Valine [cytosol]. L-valine reversible transport via proton symport, no gene assigned.
- ATP [cytosol] + H2O [cytosol] + Cob I alamin [extracellular] => ADP [cytosol] + Cob I alamin [cytosol] + H+ [cytosol] + Phosphate [cytosol]. Cob 1 alamin transport via ABC system (EC 3.6.3.33), no gene assigned.
- Sodium [cytosol] + H+ [extracellular] <=> H+ [cytosol] + Sodium [extracellular]. sodium proton antiporter H:NA is 1:1, no gene assigned.
- Calcium [cytosol] + Sodium [extracellular] <=> Sodium [cytosol] + Calcium [extracellular]. calcium / sodium antiporter, no gene assigned.
- ATP [cytosol] + H2O [cytosol] + Calcium [extracellular] => ADP [cytosol] + Calcium [cytosol] + H+ [cytosol] + Phosphate [cytosol]. calcium transport via ABC system (EC 3.6.3, 3.6.3.8), no gene assigned.
- ATP [cytosol] + Cu2+ [cytosol] + H2O [cytosol] => ADP [cytosol] + H+ [cytosol] + Phosphate [cytosol] + Cu2+ [extracellular]. Copper export via ATPase (EC 3.6.3, 3.6.3.4), no gene assigned.
- ATP [cytosol] + H2O [cytosol] + Cu2+ [extracellular] => ADP [cytosol] + Cu2+ [cytosol] + H+ [cytosol] + Phosphate [cytosol]. Copper transport via ABC system (EC 3.6.3.4), no gene assigned.
- Co2+ [cytosol] <=> Co2+ [extracellular]. cobalt transport in/out via permease no H+, no gene assigned.
- ATP [cytosol] + H2O [cytosol] + Co2+ [extracellular] => ADP [cytosol] + Co2+ [cytosol] + H+ [cytosol] + Phosphate [cytosol]. Cobalt transport via ABC system, no gene assigned.
- ATP [cytosol] + H2O [cytosol] + magnesium [extracellular] => ADP [cytosol] + H+ [cytosol] + magnesium [cytosol] + Phosphate [cytosol]. magnesium transport via ABC system (EC 3.6.3.2), no gene assigned.
- magnesium [cytosol] <=> magnesium [extracellular]. magnesium transport in/out via permease no H+, no gene assigned.
- ATP [cytosol] + H2O [cytosol] + nickel [extracellular] => ADP [cytosol] + H+ [cytosol] + nickel [cytosol] + Phosphate [cytosol]. nickel transport via ABC system (EC 3.6.3.24), no gene assigned.
- nickel [cytosol] <=> nickel [extracellular]. nickel transport in/out via permease no H+, no gene assigned.
- ATP [cytosol] + Cadmium [cytosol] + H2O [cytosol] => ADP [cytosol] + H+ [cytosol] + Phosphate [cytosol] + Cadmium [extracellular]. cadmium transport out via ABC system (EC 3.6.3.3, 3.6.3.46), no gene assigned.
- ATP [cytosol] + H2O [cytosol] + Cadmium [extracellular] => ADP [cytosol] + Cadmium [cytosol] + H+ [cytosol] + Phosphate [cytosol]. cadmium transport in via ABC system (EC 3.6.3.46), no gene assigned.